Relations of Homo sapiens ISY1 in Comparative Toxicogenomics Database, through Pathway Commons

ISY1 is affected by 2-methylcholine [PMID 21179406]; Copper [PMID 24690739]; FR900359 [PMID 37730182]; Resveratrol [PMID 23557933]; copper(II) oxide [PMID 22077320]; copper(II) sulfate [PMID 19549813]; dicrotophos [PMID 28302478]; disulfiram [PMID 24690739]; doxorubicin [PMID 29803840]; ivermectin [PMID 32959892]; ribonucleotide; valproic acid [PMID 25979313, 29154799].